Organism: Homo sapiens
Source: HumanCyc 17.1

Steps (part 2 of 2):
9. (R)-noradrenaline + S-adenosyl-L-methionine => normetanephrine + H+ + S-adenosyl-L-homocysteine (EC 2.1.1.6)
   enzyme: Catechol O-methyltransferase, encoded by COMT; located in membrane. Note: The enzyme catalyzes the O-methylation and inactivation, of catecholamine neurotransmitters and catechol hormones. It also decreases the biological half-lives of neuroactive drugs, like L-DOPA, alpha-methyl DOPA and isoproterenol. Two alleles are responsible for a three to four-fold difference in enzymatic activity. Low enzyme activity alleles are associated with genetic susceptibility to alcoholism [MIM:103780]. The enzyme has soluble and membrane-bound isoforms. The soluble isoform is produced by alternative transcription initiation at a second promoter [PMID 8055944]. The subunit composition of human membrane-bound catechol O-methyltransferase has not been reported. The relative abundance of these two isoforms differs in different tissues. The highest activities are found in liver and kidney. It is also expressed in brain, placenta, lymphocytes and erthrocytes. The enzyme occurrs in animals, plants and microorganisms. The molecular mass was determined by SDS-PAGE using recombinant enzyme from a Hep G2 cDNA clone transiently expressed in human embryonic kidney 293 cells [PMID 1847521]. Recombinant enzyme has also been expressed in insect Sf9 cells using a baculovirus vector [PMID 7703232].
   enzyme: noradrenaline O-methyltransferase, encoded by COMT; located in membrane; evidence: experimental, PMID 17880176. Note: Human recombinant membrane-bound and and soluble forms of the enzyme were exressed in Escherichia coli, purified and characterized kinetically using a variety of different substrates [PMID 17880176]. The enzyme catalyzes the O-methylation and inactivation, of catecholamine neurotransmitters and catechol hormones. It also decreases the biological half-lives of neuroactive drugs, like L-DOPA, alpha-methyl DOPA and isoproterenol. Two alleles are responsible for a three to four-fold difference in enzymatic activity. Low enzyme activity alleles are associated with genetic susceptibility to alcoholism [MIM:103780]. The enzyme has soluble and membrane-bound isoforms. The soluble isoform is produced by alternative transcription initiation at a second promoter [PMID 8055944]. The subunit composition of human membrane-bound catechol O-methyltransferase has not been reported. The relative abundance of these two isoforms differs in different tissues. The highest activities are found in liver and kidney. It is also expressed in brain, placenta, lymphocytes and erthrocytes. The enzyme occurrs in animals, plants and microorganisms. The molecular mass was determined by SDS-PAGE using recombinant enzyme from a Hep G2 cDNA clone transiently expressed in human embryonic kidney 293 cells [PMID 1847521]. Recombinant enzyme has also been expressed in insect Sf9 cells using a baculovirus vector [PMID 7703232].
   enzyme: Transmembrane O-methyltransferase, encoded by TOMT
10. normetanephrine + H2O + oxygen => ammonium + hydrogen peroxide + 3-methoxy-4-hydroxyphenylglycolaldehyde (EC 1.4.3.4)
   enzyme: normetanephrine deaminase, encoded by MAOB; evidence: experimental, PMID 3996536. Note: Eukaryotic mitochondrial monoamine oxidase (MAO) catalyze the oxidative deamination of primary and secondary aromatic amines to imines, with concomitant reduction of oxygen to hydrogen peroxide [PMID 15111100]. It is an outer membrane mitochondrial enzyme comprising of two isoforms, amine oxidase A and monoamine oxidase B, encoded by two different genes located on the X chromosome locus p11.2-11.4 [PMID 2744764]. The two genes comprise of 15 exons with similar exon-intron organization and share about 70% sequence identity at the amino acid level [PMID 2023912][PMID 3387449][PMID 4291912]. Dopamine, tyramine, and tryptamine are common substrates. MAO is a flavo-protein with FAD as a cofactor [PMID 7626622]. Monoamine oxidase B (MAO B) preferentially oxidizes the arylalkylamines phenylethylamine and benzylamine and is irreversibly inactivated by the inhibitors deprenyl and tranylcypromine [PMID 11753429][PMID 12913124]. Its main role may be the metabolism of exogenous amines to prevent their possible function as pseudo neurotransmitters [PMID 3387449]. The xenobiotic 1-methyl-4-phenyl-1,2,3,6-tetrahydropyridine (MPTP) is oxidized by MAO B in rodents to form a neurotoxin that can cause permanent Parkinsonian symptoms [PMID 6428396]. MAO B is widely expressed in both the CNS (serotonergic neurons and astrocytes) and periphery (platelets and lymphocytes). Low platelet MAO B activity was implicated in bipolar disorders, suicidal behavior and addiction [PMID 11956220]. Abnormal increase in MAO B activity in later life has been implicated in neurodegenerative diseases such as Parkinsons disease, Alzheimers disease and Huntingtons disease. MAO B expression can be induced by protein kinase C activation and MAPK signaling [PMID 11956220]. The native enzyme has been purified from bovine kidney mitochondria [PMID 4822497], rat and human liver mitochondria [PMID 851417] and human platelets [PMID 2297358]. The 1.7 Å resolution crystal structure of the human enzyme has been determined, revealing the enzyme to be dimeric with a C-terminal transmembrane helix from each monomer anchoring the protein to the membrane [PMID 15027868, 15111100, 11753429]. Recombinant human liver monoamine oxidase B has been expressed at high levels and characterized in Komagataella pastoris [PMID 11049757, 11812236].
   enzyme: normetanephrine deaminase, encoded by MAOA; evidence: experimental, PMID 3996536. Note: Eukaryotic mitochondrial monoamine oxidase (MAO) catalyze the oxidative deamination of primary and secondary aromatic amines to imines, with concomitant reduction of oxygen to hydrogen peroxide [PMID 15111100]. It is an outer membrane mitochondrial enzyme comprising of two isoforms, amine oxidase A and monoamine oxidase B, encoded by two different genes located on the X chromosome locus p11.2-11.4 [PMID 2744764]. The two genes comprise of 15 exons with similar exon-intron organization and share about 70% sequence identity at the amino acid level [PMID 2023912][PMID 3387449][PMID 4291912]. Dopamine, tyramine, and tryptamine are common substrates. MAO is a flavo-protein with FAD as a cofactor [PMID 7626622]. While monoamine oxidase A (MAO A) catalyzes the oxidative deamination of biogenic and xenobiotic amines, it preferentially oxidizes biogenic amines such as (R)-noradrenaline, (R)-adrenaline and serotonin. It is irreversibly inactivated by clorgyline an acetylenic inhibitor [PMID 2023912]. Besides the CNS, the enzyme is expressed in heart, liver, stomach, duodenum, blood vessels and kidney. The recombinant enzyme from human liver has been expressed at high level and purified from Komagataella pastoris. The apparent molecular mass was determined by electrospray mass spectrometry [PMID 11812236]. It has also been expressed in Saccharomyces cerevisiae [PMID 2125217]. The crystal structure of the human enzyme was determined and found to be unique in its crystallization and hydrodynamic behavior in solution as a monomer [PMID 16129825]. The cofactor (prosthetic group) FAD is covalently attached [PMID 2125217], reviewed in [PMID 14697876]. Gastrointestinal MAO A metabolizes dietary amines like tyramine present in cheese and wine and prevents from entering the body. The use of some types of anti-depressants which inhibit MAO A give rise to the "cheese reaction", whereby unmetabolized tyramine enters the circulation and induces a significant release of noradrenaline from peripheral adrenergic neurons causing massive hypertension [PMID 16402116]. MAO A promoter-region polymorphism confers a higher risk for ADHD [PMID 12140786]. A point mutation in the eighth exon of the MAOA structural gene, changes a glutamine to a termination codon resulting in complete MAOA deficiency characterized by borderline mental retardation and abnormal behavior, called Brunner syndrome [PMID 8211186].
11. H2O + NAD+ + 3-methoxy-4-hydroxyphenylglycolaldehyde => 2 H+ + vanillyl mandelate + NADH (EC 1.2.1.3)
   enzyme: 3-methoxy-4-hydroxyphenylglycolaldehyde dehydrogenase, encoded by ALDH3A2; located in peroxisomal membrane. Note: Mutations in gene HS01061 encoding fatty aldehyde dehydrogenase are responsible for Sjogren-Larsson syndrome, a rare autosomal recessive neurocutaneous disorder characterized by mental retardation, spasticity and ichthyosis [PMID 10577908, 8528251, 7485163, 7894487]. This fatty aldehyde dehydrogenase was suggested to be involved in the α-oxidation of 3-methyl-branched fatty acids [PMID 9662422]. Later work identified this enzyme as being involved the breakdown of phytol. Fibroblasts derived from Sjogren Larsson syndrome patients were found to be defcient in the conversion of phytol to phytenate, suggesting the involvement of this enzyme in the conversion of phytol to phytenate via phytenal [PMID 15110319]. The gene encoding this enzyme is expressed in a variety of tissues, although the expression level in liver and skeletal muscle was higher than in other tissues [PMID 9070922]. Human cell lines expressing splice variants of the mouse enzyme were studied imunochemically. Variant FALDH-V was detected only in peroxisomal membranes. The remaining variants, including the predominant form FALDH-N, were detected in the endoplasmic reticulum. Metabolomics analysis showed that the FALDH-V variant is the key enzyme in the degradation of phytol and phytanate. However both variants were suggested to protect peroxisomes against oxidative stress [PMID 17510064]. See pathways phytol degradation, fatty acid α-oxidation II and fatty acid α-oxidation III.
   follows step 6, 8
12. 3,4-dihydroxyphenylglycolaldehyde + H2O + NAD+ => 2 H+ + NADH + 3,4-dihydroxymandelate (EC 1.2.1.3)
   enzyme: 3,4-dihydroxyphenylglycolaldehyde dehydrogenase, encoded by ALDH3A2; located in peroxisomal membrane. Note: Mutations in gene HS01061 encoding fatty aldehyde dehydrogenase are responsible for Sjogren-Larsson syndrome, a rare autosomal recessive neurocutaneous disorder characterized by mental retardation, spasticity and ichthyosis [PMID 10577908, 8528251, 7485163, 7894487]. This fatty aldehyde dehydrogenase was suggested to be involved in the α-oxidation of 3-methyl-branched fatty acids [PMID 9662422]. Later work identified this enzyme as being involved the breakdown of phytol. Fibroblasts derived from Sjogren Larsson syndrome patients were found to be defcient in the conversion of phytol to phytenate, suggesting the involvement of this enzyme in the conversion of phytol to phytenate via phytenal [PMID 15110319]. The gene encoding this enzyme is expressed in a variety of tissues, although the expression level in liver and skeletal muscle was higher than in other tissues [PMID 9070922]. Human cell lines expressing splice variants of the mouse enzyme were studied imunochemically. Variant FALDH-V was detected only in peroxisomal membranes. The remaining variants, including the predominant form FALDH-N, were detected in the endoplasmic reticulum. Metabolomics analysis showed that the FALDH-V variant is the key enzyme in the degradation of phytol and phytanate. However both variants were suggested to protect peroxisomes against oxidative stress [PMID 17510064]. See pathways phytol degradation, fatty acid α-oxidation II and fatty acid α-oxidation III.
   enzyme: 3,4-dihydroxyphenylglycolaldehyde dehydrogenase, encoded by ALDH2; evidence: experimental, PMID 3526948. Note: Both the mitochondrial and cytoplasmic isozymes of human liver aldehyde dehydrogenase were shown to be similarly effective in oxidizing 3,4-dihydroxyphenylglycolaldehyde to its corresponding acid [PMID 3526948]. However, other aldehyde dehydrogenase isozymes may also participate in 3,4-dihydroxyphenylglycolaldehyde metabolism (reviewed in [PMID 17379813]). Aldehyde dehydrogenases catalyze the pyridine nucleotide-dependent oxidation of aldehydes to acids [PMID 12616643]. Aldehyde dehydrogenase 2 (ALDH2) is a mitochondrial enzyme [PMID 3582651] that has relatively high affinity for acetaldehyde such that under physiological conditions it mediates essentially all hepatic acetaldehyde oxidation. The active enzyme is a homotetramer [PMID 12081471] and exhibits a relatively low Km for acetaldehyde (0.2 +/- 0.02 uM) [PMID 8155713]. By comparison, the liver cytosolic aldehyde dehydrogenase isoenzyme (ALDH-1) has a Km for acetaldehyde that is approximately three orders of magnitude greater [PMID 8155713]. ALDH2 is one of three distinct aldehyde dehydrogenase isolated from the human liver [PMID 3610592, 4065146]. Isoenzymes are differentiated based on electrophoretic mobility, kinetic properties, and subcellular localizations. The broader superfamily of human aldehyde dehydrogenases consists of at least 17 distinct enzymes differentiated on the basis of physical properties, tissue distribution, subcellular location, substrate specificity, and cofactor preference. The chromosomal locations and organization of all genes encoding members of this superfamily have been defined [PMID 12616643, 1306115]. A variant of the enzyme that results from a single nucleotide polymorphism (SNP) of the ALDH2 gene is found in approximately 50% of the Asian population [PMID 4015823]. The SNP is associated with phenotypic reduction of catalytic activity in both heterozygotes and homozygotes. This reduced activity is caused by a structural point mutation at amino acid position 487 resulting in substitution of Lys for Glu (E487K) [PMID 11398342]. Reduced ALDH2 activity results in higher acetaldehyde levels after alcohol intake and this is thought to contribute to the flushing and other vasomotor symptoms observed in some Asians after alcohol consumption [PMID 8903321]. The reduced catalytic activity of the variant enzyme results from an increased Km for NAD(+) and a decreased specific activity. Heterotetramers of human liver mitochondrial (class 2) aldehyde dehydrogenase have been expressed in Escherichia coli. Km for NAD of recombinant human enzyme increased more than 150-fold. Furthermore, heterotetrameric enzymes exhibited 16-18% of the activity of "wild type" enzyme whilst E487K homotetramers exhibited 8% of native enzyme activtiy, i.e., in heterotetramers composed of both subunit types, the variant subunit was dominant over the wild type [PMID 11009616, 8940116]. The structure of bovine mitochondrial aldehyde dehydrogenase 2 has been solved at 2.65A in its free form. The form complexed with NAD+ has also been solved (to 2.75A). The structure consists of three domains; a small three-stranded beta-sheet domain and two dinucleotide-binding domains. The beta sheet plays a role in subunit interactions [PMID 9195888, 12081471, 10631996]
   follows step 2
13. S-adenosyl-L-methionine + 3,4-dihydroxymandelate => H+ + vanillyl mandelate + S-adenosyl-L-homocysteine (EC 2.1.1.6)
   enzyme: Transmembrane O-methyltransferase, encoded by TOMT
   enzyme: Catechol O-methyltransferase, encoded by COMT; located in membrane. Note: The enzyme catalyzes the O-methylation and inactivation, of catecholamine neurotransmitters and catechol hormones. It also decreases the biological half-lives of neuroactive drugs, like L-DOPA, alpha-methyl DOPA and isoproterenol. Two alleles are responsible for a three to four-fold difference in enzymatic activity. Low enzyme activity alleles are associated with genetic susceptibility to alcoholism [MIM:103780]. The enzyme has soluble and membrane-bound isoforms. The soluble isoform is produced by alternative transcription initiation at a second promoter [PMID 8055944]. The subunit composition of human membrane-bound catechol O-methyltransferase has not been reported. The relative abundance of these two isoforms differs in different tissues. The highest activities are found in liver and kidney. It is also expressed in brain, placenta, lymphocytes and erthrocytes. The enzyme occurrs in animals, plants and microorganisms. The molecular mass was determined by SDS-PAGE using recombinant enzyme from a Hep G2 cDNA clone transiently expressed in human embryonic kidney 293 cells [PMID 1847521]. Recombinant enzyme has also been expressed in insect Sf9 cells using a baculovirus vector [PMID 7703232].

Genes (11): PNMT, RNLS, MAOA, ADH6, ADH4, ADH1B, COMT, TOMT, MAOB, ALDH3A2, ALDH2

The pathway described above is: noradrenaline and adrenaline degradation (part 2 of 2)
